MNXR166978: pentalenolactone synthase

Reaction: 2 oxidized [2Fe-2S]-[ferredoxin] (MNXM1089881) + pentalenolactone (MNXM732312) + 2 H2O (WATER) = 2 reduced [2Fe-2S]-[ferredoxin] (MNXM1089882) + pentalenolactone F (MNXM12600) + O2 (MNXM735438)
Not balanced or not checked.
Compounds:
- oxidized [2Fe-2S]-[ferredoxin] (MNXM1089881; rheaG:10000)
- pentalenolactone (MNXM732312; chebi:70790), C15H15O5, charge -1, SMILES CC1=C[C@@]23[C@H](C=C(C(=O)[O-])[C@@H]2COC(=O)[C@]32CO2)[C@@H]1C
- H2O (WATER; mnx:WATER), H2O, charge 0, SMILES [H]O[H]
- reduced [2Fe-2S]-[ferredoxin] (MNXM1089882; rheaG:10001)
- pentalenolactone F (MNXM12600; chebi:70789), C15H17O5, charge -1, SMILES CC1(C)C[C@H]2C=C(C(=O)[O-])[C@@H]3COC(=O)[C@]4(CO4)[C@]23C1
- O2 (MNXM735438; chebi:15379), O2, charge 0, SMILES O=O
EC numbers: 1.14.19.8 (pentalenolactone synthase)

The same reaction in each source database:
- Rhea 34575: pentalenolactone F + 2 reduced [2Fe-2S]-[ferredoxin] + O2 + 2 H(+) = pentalenolactone + 2 oxidized [2Fe-2S]-[ferredoxin] + 2 H2O
